Organism: Homo sapiens
Source: HTRIdb
Content: experimentally verified transcription factor binding to human genes, grouped by technique and paper

Electrophoretic Mobility Shift Assay, PMID 11076940 (1):
ACACB

Transcription factor: MYOG (myogenin)
